EC 2.4.1.266: glucosyl-3-phosphoglycerate synthase

Reaction catalysed:
- an NDP-alpha-D-glucose + (2R)-3-phosphoglycerate = (2R)-2-O-(alpha-D-glucopyranosyl)-3-phospho-glycerate + a ribonucleoside 5'-diphosphate + H(+)
Other names: glucosylphosphoglycerate synthase; GPG synthase
Comments:
- The enzyme is involved in biosynthesis of 2-O-(alpha-D-glucopyranosyl)-D-glycerate via the two-step pathway in which glucosyl-3-phosphoglycerate synthase catalyzes the conversion of GDP-glucose and 3-phospho-D-glycerate into 2-O-(alpha-D-glucopyranosyl)-3-phospho-D-glycerate, which is then converted to 2-O-(alpha-D-glucopyranosyl)-D-glycerate by EC 3.1.3.85.
- The activity is dependent on divalent cations (Mn(2+), Co(2+), or Mg(2+)).
- The enzyme from Persephonella marina shows moderate flexibility on the sugar donor concerning the nucleotide moiety (UDP-glucose, ADP-glucose, GDP-glucose) but is strictly specific for glucose.
- The enzyme is also strictly specific for 3-phospho-D-glycerate as acceptor.
- The enzyme from Methanococcoides burtonii is strictly specific for GDP-glucose and 3-phospho-D-glycerate.
- This enzyme catalyzes the first glucosylation step in methylglucose lipopolysaccharide biosynthesis in mycobacteria.
Class: Transferases (EC 2.-.-.-) > Glycosyltransferases (EC 2.4.-.-) > Hexosyltransferases (EC 2.4.1.-)
Rhea reactions: ADP-alpha-D-glucose + (2R)-3-phosphoglycerate = (2R)-2-O-(alpha-D-glucopyranosyl)-3-phospho-glycerate + ADP + H(+) (RHEA:31311); GDP-D-glucose + (2R)-3-phosphoglycerate = (2R)-2-O-(alpha-D-glucopyranosyl)-3-phospho-glycerate + GDP + H(+) (RHEA:31315); (2R)-3-phosphoglycerate + UDP-alpha-D-glucose = (2R)-2-O-(alpha-D-glucopyranosyl)-3-phospho-glycerate + UDP + H(+) (RHEA:31319); an NDP-alpha-D-glucose + (2R)-3-phosphoglycerate = (2R)-2-O-(alpha-D-glucopyranosyl)-3-phospho-glycerate + a ribonucleoside 5'-diphosphate + H(+) (RHEA:47244)
Cofactors recorded on its proteins: Mn(2+) (8), Mg(2+) (8), Co(2+) (4), Ni(2+) (2), Ca(2+) (1), Fe(2+) (1), Zn(2+) (1)

Swiss-Prot proteins (8 in 8 organisms):
- Methanococcoides burtonii (strain DSM 6242 / NBRC 107633 / OCM 468 / ACE-M): gpgS (Q12XX4)
- Mycobacterium bovis (strain ATCC BAA-935 / AF2122/97): gpgS (Q7U0E1)
- Mycobacterium tuberculosis (strain ATCC 25618 / H37Rv): gpgS (P9WMW9)
- Mycobacterium tuberculosis (strain CDC 1551 / Oshkosh): gpgS (P9WMW8)
- Mycolicibacterium paratuberculosis (strain ATCC BAA-968 / K-10) (Mycobacterium paratuberculosis): MAP_2569c (Q73WU1)
- Mycolicibacterium smegmatis (strain ATCC 700084 / mc(2)155) (Mycobacterium smegmatis): gpgS (A0R2E6)
- Persephonella marina (strain DSM 14350 / EX-H1): gpgS (C0QRQ2)
- Petrotoga mobilis (strain DSM 10674 / SJ95): gpgS (A9BHI9)
